Metabolic reprogramming in HNSCCs
Targeting Cellular Metabolism Modulates Head and Neck Oncogenesis. Yi-Ta Hsieh, et al. Int J Mol Sci. 2019 Aug;20(16):3960. PMC6721038, F1

Metabolic reprogramming in HNSCCs. (A) Diagraphic illustration of the metabolic shift during the oncogenic transformation in HNSCC cells. The pathways presented in red indicate the pathways upregulated in HNSCC cells compared to normal cells, while the metabolic pathways shown in green are pathways less active in tumors; (B) the nutritional balance (e.g., maintenance of normoglycemia in DM patients) and reverse for intrinsic metabolic cues by inhibitors could be a potential method to suppress cancerous identity in HNSCCs. E1-E11: Enzymes in glycolytic pathway.

Candidate Homo sapiens genes, from OCR of the figure and alias matching: CD36, SLC2A1
